HrcA regulon
Thermosynechococcus elongatus BP-1, RegPrecise 3

Biological process: Heat shock response
Effector: Heat shock
Regulator family: HrcA
Regulator locus tag: tll0761
Regulog: HrcA - Cyanobacteria
Regulator type: Transcription factor
Regulation mode: repressor
Size: 2 genes in 1 operons
Method: comparative genomics reconstruction; positions are relative to the first gene's start codon

Regulated operons:
Operon groES-groEL
  Site: TTAGCACTC-(9)-GAGTGCTAA at -126 (score 10.2)
  groES: Heat shock protein 60 family co-chaperone GroES
  groEL: Heat shock protein 60 family chaperone GroEL
